iAM_Pc455: Riboflavin metabolism
Organism: Plasmodium cynomolgi strain B
1 reaction and 2 genes.
The model file names no subsystems; reactions are grouped by the subsystem or pathway that their identifiers have in BiGG, VMH, KEGG or MetaCyc, so a group may be only a fragment of its pathway.

reaction | equation | compartment | EC | gene rule | PMID
Acid phosphatase (FMN) | FMN + H2O -> Phosphate + Riboflavin | cytosol | 3.1.3.102, 3.1.3.2 | PCYB_135260 or PCYB_132840 | -